# Rhbdl2
Organism: Mus musculus
Protein name: Rhomboid-related protein 2

Ligands in cell-cell communication lists:
Efnb2 (Ephrin-B2): listed by Baccin 2020, Cain 2020, LIANA mouse consensus, OmniPath ligrecextra, Skelly 2018; membrane ligand; curators' verdict: incorrect; PMID 15047175
Efnb3 (Ephrin-B3): listed by Baccin 2020, Cain 2020, LIANA mouse consensus, OmniPath ligrecextra, Skelly 2018; membrane ligand; curators' verdict: incorrect; PMID 15047175
Egf (Pro-epidermal growth factor): listed by LIANA mouse consensus